Pathway: N-acetylmuramate degradation
Organism: Trichodesmium erythraeum (strain IMS101)

Class: Amino-sugar metabolism

Member: N-acetylmuramic acid 6-phosphate etherase, gene murQ (Tery_0340), UniProt Q119L1, EC 4.2.1.126
  N-acetyl-D-muramate 6-phosphate + H2O = N-acetyl-D-glucosamine 6-phosphate + (R)-lactate [RHEA:26410]
  Evidence for the pathway: by sequence model
